Organism: Hyoscyamus niger (Black henbane)

Member: Littorine mutase/monooxygenase, gene CYP80F1, UniProt Q1A1B0, EC 1.14.14.195
  (R)-littorine + reduced [NADPH--hemoprotein reductase] + O2 => hyoscyamine aldehyde + oxidized [NADPH--hemoprotein reductase] + 2 H2O + H(+) [RHEA:85415] PMID:16720272
  (R)-littorine + reduced [NADPH--hemoprotein reductase] + O2 => (2R,3R)-3-hydroxylittorine + oxidized [NADPH--hemoprotein reductase] + H2O + H(+) [RHEA:85419] PMID:16720272
  Cofactors: heme
  Location: Membrane; Single-pass membrane protein. Endoplasmic reticulum
  Evidence for the pathway: experimental (PMID:16720272)
Member: Tropinone reductase 2, gene TR2, UniProt P50164, EC 1.1.1.236
  pseudotropine + NADP(+) = tropinone + NADPH + H(+) [RHEA:24244]
  Function: Catalyzes the stereospecific reduction of tropinone to pseudotropine.

Pathway: tropane alkaloid biosynthesis (alkaloid biosynthesis) in Hyoscyamus niger (Black henbane).
